Module: Benzoyl-CoA degradation, benzoyl-CoA => 3-hydroxypimeloyl-CoA
KEGG module M00541
Type: Pathway module

Reaction steps
1. Benzoyl-CoA => Cyclohexa-1,5-diene-1-carbonyl-CoA. Benzoyl-CoA + Reduced ferredoxin + 2 ATP + 2 H2O <=> Cyclohexa-1,5-diene-1-carbonyl-CoA + Oxidized ferredoxin + 2 Orthophosphate + 2 ADP (R02451, EC 1.3.7.8); catalysed by benzoyl-CoA reductase subunit C (bcrC, badD, K04112), benzoyl-CoA reductase subunit B (bcrB, badE, K04113), benzoyl-CoA reductase subunit A (bcrA, badF, K04114), benzoyl-CoA reductase subunit D (bcrD, badG, K04115). Alternatively: Benzoyl-CoA + Reduced acceptor <=> Cyclohexa-1,5-diene-1-carbonyl-CoA + Acceptor (R10961, EC 1.3.-.-); catalysed by benzoyl-CoA reductase subunit BamB (bamB, K19515), benzoyl-CoA reductase subunit BamC (bamC, K19516).
2. Cyclohexa-1,5-diene-1-carbonyl-CoA => 6-Hydroxycyclohex-1-ene-1-carbonyl-CoA. Cyclohexa-1,5-diene-1-carbonyl-CoA + H2O <=> 6-Hydroxycyclohex-1-ene-1-carbonyl-CoA (R05597, EC 4.2.1.100); catalysed by cyclohexa-1,5-dienecarbonyl-CoA hydratase (dch, K07537).
3. 6-Hydroxycyclohex-1-ene-1-carbonyl-CoA => 6-Oxocyclohex-1-ene-1-carbonyl-CoA. 6-Hydroxycyclohex-1-ene-1-carbonyl-CoA + NAD+ <=> 6-Oxocyclohex-1-ene-1-carbonyl-CoA + NADH + H+ (R05581, EC 1.1.1.368); catalysed by 6-hydroxycyclohex-1-ene-1-carbonyl-CoA dehydrogenase (had, K07538).
4. 6-Oxocyclohex-1-ene-1-carbonyl-CoA => 3-Hydroxypimeloyl-CoA. 6-Oxocyclohex-1-ene-1-carbonyl-CoA + 2 H2O <=> 3-Hydroxypimeloyl-CoA (R05594, EC 3.7.1.21); catalysed by 6-oxocyclohex-1-ene-carbonyl-CoA hydrolase (oah, K07539).

Required orthologs, block by block
1. [complex of benzoyl-CoA reductase subunit C (bcrC, badD, K04112) + benzoyl-CoA reductase subunit B (bcrB, badE, K04113) + benzoyl-CoA reductase subunit A (bcrA, badF, K04114) + benzoyl-CoA reductase subunit D (bcrD, badG, K04115)] or [complex of benzoyl-CoA reductase subunit BamB (bamB, K19515) + benzoyl-CoA reductase subunit BamC (bamC, K19516)]
2. cyclohexa-1,5-dienecarbonyl-CoA hydratase (dch, K07537)
3. 6-hydroxycyclohex-1-ene-1-carbonyl-CoA dehydrogenase (had, K07538)
4. 6-oxocyclohex-1-ene-carbonyl-CoA hydrolase (oah, K07539)

Logical definition
((K04112+K04113+K04114+K04115),(K19515+K19516)) K07537 K07538 K07539

Pathways
- Benzoate degradation (map00362)
- Metabolic pathways (map01100)
- Microbial metabolism in diverse environments (map01120)
- Degradation of aromatic compounds (map01220)
